Candidate Homo sapiens genes, from OCR of the figure and alias matching: AR, APRT, MFAP1, ARSI, MMUT, ADI1, PTPRF

Caption: (A) The vast majority of newly diagnosed metastatic prostate cancers are driven by androgen receptor (AR) activity (ARPC) and respond to treatments that deprive tumors of circulating androgens (ADT). Following responses to ADT, metastatic castration sensitive prostate cancers (mCSPC) commonly progress to castration resistant prostate cancer (mCRPC) which is accompanied by reactivation of AR signaling. mCRPC responds to further AR targeting using AR signaling inhibitors (ARSI). Progression on ARSI therapy is also usually accompanied by reactivated AR signaling. Mechanisms of ADT and ARSI resistance include AR mutations, amplification of the AR locus, generation of intratumoral androgens, and AR splice variants (ARsv), each of which promote AR signaling. AR degraders (AR-D) have the potential to overcome mCRPC progression driven by persistent AR pathway activity. (B) Current practice for treating newly diagnosed mCSPC involves combining ADT and ARSI therapy to more effectively repress AR signaling. AR-Ds may produce deeper clinical responses when administered earlier in the disease course. Resistance pathways may involve the development of AR-null tumors via epigenetic reprogramming to alternative lineages such as neuroendocrine prostate cancer (ARPC)
Paper: Targeting the Androgen Receptor Pathway in Prostate Cancer: A PROTrACted Struggle. Michael D. Nyquist, et al. Clin Cancer Res. 2026 Jan 06;32(1). PMC12927871, F1
Pathway figure: Protracted struggle to target AR activity in prostate cancer
